Transport, mitochondrial in Homo sapiens (part 1 of 3)
Subsystem of Recon3D, a genome-scale metabolic model of Homo sapiens, version 3.01. It holds 530 reactions and 61 genes.

1. 5-Glutamyl-10Fthf Transport, Mitochondrial
   10-Formyltetrahydrofolate-[Glu](5) [mitochondrion] → 10-Formyltetrahydrofolate-[Glu](5) [cytosol]
   Evidence: PMID 11375437
   Note: mechanism is unknown IT

2. 6-Glutamyl-10Fthf Transport, Mitochondrial
   10-Formyltetrahydrofolate-[Glu](6) [mitochondrion] → 10-Formyltetrahydrofolate-[Glu](6) [cytosol]
   Evidence: PMID 11375437
   Note: mechanism is unknown IT

3. 7-Glutamyl-10Fthf Transport, Mitochondrial
   10-Formyltetrahydrofolate-[Glu](7) [mitochondrion] → 10-Formyltetrahydrofolate-[Glu](7) [cytosol]
   Evidence: PMID 11375437
   Note: mechanism is unknown IT

4. 10-Formyltetrahydrofolate Mitochondrial Transport via Diffusion
   10-Formyltetrahydrofolate [cytosol] ⇌ 10-Formyltetrahydrofolate [mitochondrion]
   Evidence: PMID 11375437

5. 11-Deoxycortisol Intracellular Transport
   11-Deoxycortisol [cytosol] ⇌ 11-Deoxycortisol [mitochondrion]
   Note: unknown mechanism NJ

6. 11-Deoxycorticosterone Intracellular Transport
   11-Deoxycorticosterone [cytosol] ⇌ 11-Deoxycorticosterone [mitochondrion]
   Note: unknown mechanism NJ

7. 24, 25-Dihydroxyvitamin D2 Transport from Mitochondria
   24R,25-Dihyoxyvitamin D2 [mitochondrion] → 24R,25-Dihyoxyvitamin D2 [cytosol]

8. 24, 25-Dihydroxyvitamin D3 Transport from Mitochondria
   (24R)-24,25-Dihydroxycalciol [mitochondrion] → (24R)-24,25-Dihydroxycalciol [cytosol]

9. 3-Amino-Isobutyrate Transport, Mitochondrial
   (S)-3-Aminoisobutyric Acid [mitochondrion] → (S)-3-Aminoisobutyric Acid [cytosol]
   Genes: ABAT or ABAT

10. 3-Methyl-2-Oxobutanoate Mitochondrial Transport via Proton Symport
   H+ [cytosol] + 3-Methyl-2-Oxobutanoate [cytosol] → H+ [mitochondrion] + 3-Methyl-2-Oxobutanoate [mitochondrion]
   Evidence: PMID 8428987

11. HMR_3746
   3-Methyl-2-Oxobutanoate [cytosol] ⇌ 3-Methyl-2-Oxobutanoate [mitochondrion]

12. 3-Methyl-2-Oxopentanoate Mitochondrial Transport via Proton Symport
   H+ [cytosol] + 3-Methyl-2-Oxopentanoate [cytosol] → H+ [mitochondrion] + 3-Methyl-2-Oxopentanoate [mitochondrion]
   Evidence: PMID 8428987

13. 4-Aminobutanoate Mitochondrial Transport via Diffusion
   4-Aminobutanoate [cytosol] ⇌ 4-Aminobutanoate [mitochondrion]
   Evidence: PMID 10407778

14. 4-Methyl-2-Oxopentanoate Mitochondrial Transport via Proton Symport
   H+ [cytosol] + 4-Methyl-2-Oxopentanoate [cytosol] → H+ [mitochondrion] + 4-Methyl-2-Oxopentanoate [mitochondrion]
   Evidence: PMID 8428987

15. 4-Methylpentanal Transport, Mitochondrial
   4-Methylpentanal [cytosol] ⇌ 4-Methylpentanal [mitochondrion]
   Evidence: PMID 8428987

16. 5-Glutamyl-Thf Transport, M Mitochondrial
   Pentaglutamyl Folate (Thf) [mitochondrion] → Pentaglutamyl Folate (Thf) [cytosol]
   Evidence: PMID 11375437
   Note: unknown mechanism. IT

17. 6-Glutamyl-Dhf Transport, M Mitochondrial
   Hexaglutamyl Folate (Dhf) [mitochondrion] → Hexaglutamyl Folate (Dhf) [cytosol]
   Evidence: PMID 11375437
   Note: unknown mechanism. IT

18. 6-Glutamyl-Thf Transport, M Mitochondrial
   Hexaglutamyl Folate (Thf) [mitochondrion] → Hexaglutamyl Folate (Thf) [cytosol]
   Evidence: PMID 11375437
   Note: unknown mechanism. IT

19. 7-Glutamyl-Dhf Transport, M Mitochondrial
   Heptaglutamyl Folate (Dhf) [mitochondrion] → Heptaglutamyl Folate (Dhf) [cytosol]
   Evidence: PMID 11375437
   Note: unknown mechanism. IT

20. 7-Glutamyl-Thf Transport, M Mitochondrial
   Heptaglutamyl Folate (Thf) [mitochondrion] → Heptaglutamyl Folate (Thf) [cytosol]
   Evidence: PMID 11375437
   Note: unknown mechanism. IT

21. Aminoacetone Transport, Mitochondrial
   Ammonioacetone [mitochondrion] → Ammonioacetone [cytosol]

22. Acetoacetate Mitochondrial Transport via H+ Symport
   H+ [cytosol] + Acetoacetate [cytosol] ⇌ H+ [mitochondrion] + Acetoacetate [mitochondrion]
   Genes: SLC16A1
   Evidence: PMID 28726, 627555
   Note: IT, TDV changed name from "tm2" to "t2m" - NCD

23. Active Transport
   Pyruvate [mitochondrion] + Acetoacetate [cytosol] ⇌ Pyruvate [cytosol] + Acetoacetate [mitochondrion]

24. Pyruvate Mitochondrial Transport via Proton Symport
   H+ [cytosol] + Pyruvate [cytosol] ⇌ H+ [mitochondrion] + Pyruvate [mitochondrion]
   Genes: SLC16A1
   Evidence: PMID 14598172, 6987111
   Note: IF changed name from "tm" to "t2m" - NCD

25. Acetaldehyde Mitochondrial Diffusion
   Acetaldehyde [mitochondrion] ⇌ Acetaldehyde [cytosol]
   Evidence: PMID 9028626

26. Acetone Mitochondrial Transport via Proton Symport
   H+ [cytosol] + Acetone [cytosol] ⇌ H+ [mitochondrion] + Acetone [mitochondrion]
   Genes: SLC16A1

27. Free Diffusion
   Acetone [mitochondrion] → Acetone [extracellular space]
   Evidence: PMID 4358819

28. O-Acetylcarnintine Transport into Mitochondria via Diffusion
   O-Acetylcarnitine [cytosol] ⇌ O-Acetylcarnitine [mitochondrion]
   Genes: SLC25A20
   Evidence: PMID 14598172, 977593

29. Mitochondrial Carrier (Mc) Tcdb:2.A.29.8.3
   O-Acetylcarnitine [cytosol] + L-Carnitine [mitochondrion] ⇌ O-Acetylcarnitine [mitochondrion] + L-Carnitine [cytosol]
   Genes: SLC25A20
   Evidence: PMID 14598172, 1735445, 18406340, 1988962, 2351134, 2355017, 6361812, 7892212, 8132483

30. L-Carnitine Transport Out of Mitochondria via Diffusion
   L-Carnitine [mitochondrion] ⇌ L-Carnitine [cytosol]
   Genes: SLC25A20
   Evidence: PMID 14598172

31. Facilitated Diffusion
   L-Carnitine [cytosol] + Palmitoleoyl-Carnitine [mitochondrion] ⇌ L-Carnitine [mitochondrion] + Palmitoleoyl-Carnitine [cytosol]
   Evidence: PMID 14598172, 1735445, 18406340, 1988962, 2351134, 2355017, 6361812, 7892212, 8132483

32. Facilitated Diffusion
   L-Carnitine [cytosol] + Malonyl-Carnitin [mitochondrion] ⇌ L-Carnitine [mitochondrion] + Malonyl-Carnitin [cytosol]
   Evidence: PMID 14598172, 1735445, 18406340, 1988962, 2351134, 2355017, 6361812, 7892212, 8132483

33. Mitochondrial Carrier (Mc) Tcdb:2.A.29.8.3
   L-Carnitine [mitochondrion] + Octanoyl Carnitine [cytosol] ⇌ L-Carnitine [cytosol] + Octanoyl Carnitine [mitochondrion]
   Genes: SLC25A20
   Evidence: PMID 14598172, 1735445, 18406340, 1988962, 2351134, 2355017, 6361812, 7892212, 8132483

34. Facilitated Diffusion
   L-Carnitine [cytosol] + C20:4 Carnitine [peroxisome] → C20:4 Carnitine [cytosol] + L-Carnitine [peroxisome]
   Evidence: PMID 14598172, 1735445, 18406340, 1988962, 2351134, 2355017, 6361812, 7892212, 8132483

35. HMR 2757
   L-Carnitine [cytosol] + C20:4 Carnitine [mitochondrion] ⇌ L-Carnitine [mitochondrion] + C20:4 Carnitine [cytosol]
   Genes: SLC22A9 or SLC22A1 or SLC25A20 or SLC25A29 or SLC22A4

36. Mitochondrial Carrier (Mc) Tcdb:2.A.29.8.3
   L-Carnitine [mitochondrion] + L-Palmitoylcarnitine [cytosol] ⇌ L-Carnitine [cytosol] + L-Palmitoylcarnitine [mitochondrion]
   Genes: SLC25A20
   Evidence: PMID 14598172, 1735445, 18406340, 1988962, 2351134, 2355017, 6361812, 7892212, 8132483

37. Mitochondrial Carrier (Mc) Tcdb:2.A.29.8.3
   L-Carnitine [mitochondrion] + L-Oleoylcarnitine [cytosol] ⇌ L-Carnitine [cytosol] + L-Oleoylcarnitine [mitochondrion]
   Genes: SLC25A20
   Evidence: PMID 14598172, 1735445, 18406340, 1988962, 2351134, 2355017, 6361812, 7892212, 8132483

38. Mitochondrial Carrier (Mc) Tcdb:2.A.29.8.3
   L-Carnitine [mitochondrion] + O-Propanoylcarnitine [cytosol] ⇌ L-Carnitine [cytosol] + O-Propanoylcarnitine [mitochondrion]
   Genes: SLC25A20
   Evidence: PMID 14598172, 1735445, 18406340, 1988962, 2351134, 2355017, 6361812, 7892212, 8132483

39. Mitochondrial Carrier (Mc) Tcdb:2.A.29.8.3
   L-Carnitine [mitochondrion] + Butyryl Carnitine [cytosol] ⇌ L-Carnitine [cytosol] + Butyryl Carnitine [mitochondrion]
   Genes: SLC25A20
   Evidence: PMID 14598172, 1735445, 18406340, 1988962, 2351134, 2355017, 6361812, 7892212, 8132483

40. Transport of Bytyrylcarnitine into Mitochondrial Matrix
   Butyryl Carnitine [cytosol] ⇌ Butyryl Carnitine [mitochondrion]
   Genes: SLC25A20

41. Transport of Hexadecenoate (N-C16:1) via Carnitine Antiport, Mitochondrial
   L-Carnitine [mitochondrion] + Hexadecenoate (N-C16:1) [cytosol] ⇌ L-Carnitine [cytosol] + Hexadecenoate (N-C16:1) [mitochondrion]
   Evidence: PMID 22041191
   Note: taken from adipocyte model

42. HMR 2603
   L-Carnitine [cytosol] + Dodecanoylcarnitine [mitochondrion] ⇌ L-Carnitine [mitochondrion] + Dodecanoylcarnitine [cytosol]
   Genes: SLC22A9 or SLC22A1 or SLC25A20 or SLC25A29 or SLC22A4

43. Carnitine O-Acetyltransferase, EC 2.3.1.7
   CoA + Dodecanoylcarnitine ⇌ L-Carnitine + Lauroyl Coenzyme A  (mitochondrion)
   Genes: CRAT or CPT2

44. HMR_2606
   L-Carnitine [cytosol] + Tridecanoylcarnitine [mitochondrion] ⇌ L-Carnitine [mitochondrion] + Tridecanoylcarnitine [cytosol]
   Genes: SLC22A9 or SLC22A1 or SLC25A20 or SLC25A29 or SLC22A4

45. Carnitine O-Acetyltransferase, EC 2.3.1.7
   CoA + Tridecanoylcarnitine ⇌ L-Carnitine + Tridecanoyl Coenzyme A  (mitochondrion)
   Genes: CRAT or CPT2

46. HMR 2609
   L-Carnitine [cytosol] + Tetradecanoylcarnitine [mitochondrion] ⇌ L-Carnitine [mitochondrion] + Tetradecanoylcarnitine [cytosol]
   Genes: SLC22A9 or SLC22A1 or SLC25A20 or SLC25A29 or SLC22A4

47. Carnitine O-Acetyltransferase, EC 2.3.1.7
   CoA + Tetradecanoylcarnitine ⇌ L-Carnitine + Myristoyl Coenzyme A  (mitochondrion)
   Genes: CRAT or CPT2

48. HMR_2612
   L-Carnitine [cytosol] + Tetradecenoylcarnitine(5) [mitochondrion] ⇌ L-Carnitine [mitochondrion] + Tetradecenoylcarnitine(5) [cytosol]
   Genes: SLC22A9 or SLC22A1 or SLC25A20 or SLC25A29 or SLC22A4

49. Carnitine O-Acetyltransferase, EC 2.3.1.7
   2 H+ + L-Carnitine + 9E-Tetradecenoyl Coenzyme A ⇌ CoA + Tetradecenoylcarnitine(5)  (mitochondrion)
   Genes: CRAT or CPT2

50. HMR_2616
   L-Carnitine [cytosol] + Tetradecenoylcarnitine(7) [mitochondrion] ⇌ L-Carnitine [mitochondrion] + Tetradecenoylcarnitine(7) [cytosol]
   Genes: SLC22A9 or SLC22A1 or SLC25A20 or SLC25A29 or SLC22A4

51. Carnitine O-Acetyltransferase, EC 2.3.1.7
   L-Carnitine + Cis-Myrist-7-Enoyl Coenzyme A ⇌ CoA + Tetradecenoylcarnitine(7)  (mitochondrion)
   Genes: CRAT or CPT2

52. HMR 2621
   L-Carnitine [cytosol] + Tetradecenoylcarnitine(9) [mitochondrion] ⇌ L-Carnitine [mitochondrion] + Tetradecenoylcarnitine(9) [cytosol]
   Genes: SLC22A9 or SLC22A1 or SLC25A20 or SLC25A29 or SLC22A4

53. Carnitine O-Acetyltransferase, EC 2.3.1.7
   L-Carnitine + 5Z-Tetradecenoyl Coenzyme A ⇌ CoA + Tetradecenoylcarnitine(9)  (mitochondrion)
   Genes: CRAT or CPT2

54. HMR 2624
   L-Carnitine [cytosol] + Pentadecanoylcarnitine [mitochondrion] ⇌ L-Carnitine [mitochondrion] + Pentadecanoylcarnitine [cytosol]
   Genes: SLC22A9 or SLC22A1 or SLC25A20 or SLC25A29 or SLC22A4

55. HMR 2634
   L-Carnitine [cytosol] + Trans-Hexadec-2-Enoyl Carnitine [mitochondrion] ⇌ L-Carnitine [mitochondrion] + Trans-Hexadec-2-Enoyl Carnitine [cytosol]
   Genes: SLC22A9 or SLC22A1 or SLC25A20 or SLC25A29 or SLC22A4

56. Carnitine O-Acetyltransferase, EC 2.3.1.7
   L-Carnitine + 7Z-Hexadecenoyl Coenzyme A ⇌ CoA + Trans-Hexadec-2-Enoyl Carnitine  (mitochondrion)
   Genes: CRAT or CPT2

57. HMR 2644
   L-Carnitine [cytosol] + Heptadecanoylcarnitine [mitochondrion] ⇌ L-Carnitine [mitochondrion] + Heptadecanoylcarnitine [cytosol]
   Genes: SLC22A9 or SLC22A1 or SLC25A20 or SLC25A29 or SLC22A4

58. HMR 2649
   L-Carnitine [cytosol] + Heptadecenoylcarnitine(7) [mitochondrion] ⇌ L-Carnitine [mitochondrion] + Heptadecenoylcarnitine(7) [cytosol]
   Genes: SLC22A9 or SLC22A1 or SLC25A20 or SLC25A29 or SLC22A4

59. Carnitine O-Acetyltransferase, EC 2.3.1.7
   L-Carnitine + 10Z-Heptadecenoyl Coenzyme A ⇌ CoA + Heptadecenoylcarnitine(7)  (mitochondrion)
   Genes: CRAT or CPT2

60. HMR 2652
   L-Carnitine [cytosol] + Heptadecenoylcarnitine(8) [mitochondrion] ⇌ L-Carnitine [mitochondrion] + Heptadecenoylcarnitine(8) [cytosol]
   Genes: SLC22A9 or SLC22A1 or SLC25A20 or SLC25A29 or SLC22A4

61. Carnitine O-Acetyltransferase, EC 2.3.1.7
   L-Carnitine + 9Z-Heptadecenoyl Coenzyme A ⇌ CoA + Heptadecenoylcarnitine(8)  (mitochondrion)
   Genes: CRAT or CPT2

62. HMR_2655
   L-Carnitine [cytosol] + O-Octadecanoyl-R-Carnitine [mitochondrion] ⇌ L-Carnitine [mitochondrion] + O-Octadecanoyl-R-Carnitine [cytosol]
   Genes: SLC22A9 or SLC22A1 or SLC25A20 or SLC25A29 or SLC22A4

63. Carnitine O-Acetyltransferase, EC 2.3.1.7
   L-Carnitine + 13Z-Octadecenoyl Coenzyme A ⇌ CoA + L-Oleoylcarnitine  (mitochondrion)
   Genes: CRAT or CPT2

64. HMR 2661
   L-Carnitine [cytosol] + Octadecenoylcarnitine(7) [mitochondrion] ⇌ L-Carnitine [mitochondrion] + Octadecenoylcarnitine(7) [cytosol]
   Genes: SLC22A9 or SLC22A1 or SLC25A20 or SLC25A29 or SLC22A4

65. Carnitine O-Acetyltransferase, EC 2.3.1.7
   CoA + Octadecenoylcarnitine(7) ⇌ L-Carnitine + 11Z-Octadecenoyl Coenzyme A  (mitochondrion)
   Genes: CRAT or CPT2

66. HMR 2667
   L-Carnitine [mitochondrion] + Elaidic carnitine [cytosol] ⇌ L-Carnitine [cytosol] + Elaidic carnitine [mitochondrion]
   Genes: SLC22A9 or SLC22A1 or SLC25A20 or SLC25A29 or SLC22A4

67. HMR 2670
   L-Carnitine [cytosol] + Octadecenoylcarnitine(11) [mitochondrion] ⇌ L-Carnitine [mitochondrion] + Octadecenoylcarnitine(11) [cytosol]
   Genes: SLC22A9 or SLC22A1 or SLC25A20 or SLC25A29 or SLC22A4

68. Carnitine O-Acetyltransferase, EC 2.3.1.7
   L-Carnitine + 9E-Octadecenoic Acid ⇌ CoA + Elaidic carnitine  (mitochondrion)
   Genes: CRAT or CPT2

69. Carnitine O-Acetyltransferase, EC 2.3.1.7
   L-Carnitine + 7Z-Octadecenoyl Coenzyme A ⇌ CoA + Octadecenoylcarnitine(11)  (mitochondrion)
   Genes: CRAT or CPT2

70. HMR 2673
   L-Carnitine [mitochondrion] + 6Z,9Z-Octadecadienoylcarnitine [cytosol] ⇌ L-Carnitine [cytosol] + 6Z,9Z-Octadecadienoylcarnitine [mitochondrion]
   Genes: SLC22A9 or SLC22A1 or SLC25A20 or SLC25A29 or SLC22A4

71. HMR 2676
   L-Carnitine [cytosol] + Nonadecanoylcarnitine [mitochondrion] ⇌ L-Carnitine [mitochondrion] + Nonadecanoylcarnitine [cytosol]
   Genes: SLC22A9 or SLC22A1 or SLC25A20 or SLC25A29 or SLC22A4

72. Carnitine O-Acetyltransferase, EC 2.3.1.7
   CoA + Nonadecanoylcarnitine ⇌ L-Carnitine + Nonadecanoyl Coenzyme A  (mitochondrion)
   Genes: CRAT or CPT2

73. HMR 2679
   L-Carnitine [cytosol] + Eicosanoylcarnitine [mitochondrion] ⇌ L-Carnitine [mitochondrion] + Eicosanoylcarnitine [cytosol]
   Genes: SLC22A9 or SLC22A1 or SLC25A20 or SLC25A29 or SLC22A4

74. HMR 2682
   L-Carnitine [cytosol] + Eicosenoylcarnitine(7) [mitochondrion] ⇌ L-Carnitine [mitochondrion] + Eicosenoylcarnitine(7) [cytosol]
   Genes: SLC22A9 or SLC22A1 or SLC25A20 or SLC25A29 or SLC22A4

75. Carnitine O-Acetyltransferase, EC 2.3.1.7
   L-Carnitine + 13Z-Eicosenoyl Coenzyme A ⇌ CoA + Eicosenoylcarnitine(7)  (mitochondrion)
   Genes: CRAT or CPT2

76. HMR 2685
   L-Carnitine [cytosol] + Eicosenoylcarnitine(9) [mitochondrion] ⇌ L-Carnitine [mitochondrion] + Eicosenoylcarnitine(9) [cytosol]
   Genes: SLC22A9 or SLC22A1 or SLC25A20 or SLC25A29 or SLC22A4

77. Carnitine O-Acetyltransferase, EC 2.3.1.7
   L-Carnitine + 11Z-Eicosenoyl Coenzyme A ⇌ CoA + Eicosenoylcarnitine(9)  (mitochondrion)
   Genes: CRAT or CPT2

78. HMR 2688
   L-Carnitine [cytosol] + Eicosenoylcarnitine(11) [mitochondrion] ⇌ L-Carnitine [mitochondrion] + Eicosenoylcarnitine(11) [cytosol]
   Genes: SLC22A9 or SLC22A1 or SLC25A20 or SLC25A29 or SLC22A4

79. Carnitine O-Acetyltransferase, EC 2.3.1.7
   L-Carnitine + 9Z-Eicosenoyl Coenzyme A ⇌ CoA + Eicosenoylcarnitine(11)  (mitochondrion)
   Genes: CRAT or CPT2

80. HMR 2691
   L-Carnitine [mitochondrion] + 8Z,11Z-Eicosadienoylcarnitine [cytosol] ⇌ L-Carnitine [cytosol] + 8Z,11Z-Eicosadienoylcarnitine [mitochondrion]
   Genes: SLC22A9 or SLC22A1 or SLC25A20 or SLC25A29 or SLC22A4

81. Carnitine O-Acetyltransferase, EC 2.3.1.7
   L-Carnitine + 8Z,11Z-Eicosadienoyl Coenzyme A ⇌ CoA + 8Z,11Z-Eicosadienoylcarnitine  (mitochondrion)
   Genes: CRAT or CPT2

82. HMR 2695
   L-Carnitine [mitochondrion] + 5Z,8Z,11Z-Eicosatrienoylcarnitine [cytosol] ⇌ L-Carnitine [cytosol] + 5Z,8Z,11Z-Eicosatrienoylcarnitine [mitochondrion]
   Genes: SLC22A9 or SLC22A1 or SLC25A20 or SLC25A29 or SLC22A4

83. Carnitine O-Acetyltransferase, EC 2.3.1.7
   L-Carnitine + 5Z,8Z,11Z-Eicosatrienoyl Coenzyme A ⇌ CoA + 5Z,8Z,11Z-Eicosatrienoylcarnitine  (mitochondrion)
   Genes: CRAT or CPT2

84. HMR 2700
   L-Carnitine [cytosol] + Heneicosanoylcarnitine [mitochondrion] ⇌ L-Carnitine [mitochondrion] + Heneicosanoylcarnitine [cytosol]
   Genes: SLC22A9 or SLC22A1 or SLC25A20 or SLC25A29 or SLC22A4

85. Carnitine O-Acetyltransferase, EC 2.3.1.7
   CoA + Heneicosanoylcarnitine ⇌ L-Carnitine + Heneicosanoyl Coenzyme A  (mitochondrion)
   Genes: CRAT or CPT2

86. HMR 2703
   L-Carnitine [cytosol] + Docosanoylcarnitine [mitochondrion] ⇌ L-Carnitine [mitochondrion] + Docosanoylcarnitine [cytosol]
   Genes: SLC22A9 or SLC22A1 or SLC25A20 or SLC25A29 or SLC22A4

87. Carnitine O-Acetyltransferase, EC 2.3.1.7
   CoA + Docosanoylcarnitine ⇌ L-Carnitine + Docosanoyl Coenzyme A  (mitochondrion)
   Genes: CRAT or CPT2

88. HMR 2706
   L-Carnitine [cytosol] + Docosenoylcarnitine [mitochondrion] ⇌ L-Carnitine [mitochondrion] + Docosenoylcarnitine [cytosol]
   Genes: SLC22A9 or SLC22A1 or SLC25A20 or SLC25A29 or SLC22A4

89. Carnitine O-Acetyltransferase, EC 2.3.1.7
   L-Carnitine + Docosenoyl Coenzyme A ⇌ CoA + Docosenoylcarnitine  (mitochondrion)
   Genes: CRAT or CPT2

90. HMR 2709
   L-Carnitine [cytosol] + Docosenoylcarnitine(11) [mitochondrion] ⇌ L-Carnitine [mitochondrion] + Docosenoylcarnitine(11) [cytosol]
   Genes: SLC22A9 or SLC22A1 or SLC25A20 or SLC25A29 or SLC22A4

91. Carnitine O-Acetyltransferase, EC 2.3.1.7
   L-Carnitine + 11Z-Docosenoyl Coenzyme A ⇌ CoA + Docosenoylcarnitine(11)  (mitochondrion)
   Genes: CRAT or CPT2

92. HMR 2712
   L-Carnitine [cytosol] + Octadecatrienoylcarnitine [mitochondrion] ⇌ L-Carnitine [mitochondrion] + Octadecatrienoylcarnitine [cytosol]
   Genes: SLC22A9 or SLC22A1 or SLC25A20 or SLC25A29 or SLC22A4

93. Carnitine O-Acetyltransferase, EC 2.3.1.7
   CoA + Octadecatrienoylcarnitine ⇌ L-Carnitine + Alpha-Linolenoyl Coenzyme A  (mitochondrion)
   Genes: CRAT or CPT2

94. HMR 2715
   L-Carnitine [mitochondrion] + 6Z,9Z,12Z,15Z-Octadecatetraenoylcarnitine [cytosol] ⇌ L-Carnitine [cytosol] + 6Z,9Z,12Z,15Z-Octadecatetraenoylcarnitine [mitochondrion]
   Genes: SLC22A9 or SLC22A1 or SLC25A20 or SLC25A29 or SLC22A4

95. HMR 2718
   L-Carnitine [mitochondrion] + 8Z,11Z,14Z,17Z-Eicosatetraenoylcarnitine [cytosol] ⇌ L-Carnitine [cytosol] + 8Z,11Z,14Z,17Z-Eicosatetraenoylcarnitine [mitochondrion]
   Genes: SLC22A9 or SLC22A1 or SLC25A20 or SLC25A29 or SLC22A4

96. HMR 2722
   L-Carnitine [mitochondrion] + 5Z,8Z,11Z,14Z,17Z-Eicosapentaenoylcarnitine [cytosol] ⇌ L-Carnitine [cytosol] + 5Z,8Z,11Z,14Z,17Z-Eicosapentaenoylcarnitine [mitochondrion]
   Genes: SLC22A9 or SLC22A1 or SLC25A20 or SLC25A29 or SLC22A4

97. HMR 2727
   L-Carnitine [mitochondrion] + 7Z,10Z,13Z,16Z,19Z-Docosapentaenoylcarnitine [cytosol] ⇌ L-Carnitine [cytosol] + 7Z,10Z,13Z,16Z,19Z-Docosapentaenoylcarnitine [mitochondrion]
   Genes: SLC22A9 or SLC22A1 or SLC25A20 or SLC25A29 or SLC22A4

98. HMR 2731
   L-Carnitine [cytosol] + Docosahexaenoylcarnitine [mitochondrion] ⇌ L-Carnitine [mitochondrion] + Docosahexaenoylcarnitine [cytosol]
   Genes: SLC22A9 or SLC22A1 or SLC25A20 or SLC25A29 or SLC22A4

99. HMR 2734
   L-Carnitine [mitochondrion] + 11Z,14Z,17Z-Eicosatrienoylcarnitine [cytosol] ⇌ L-Carnitine [cytosol] + 11Z,14Z,17Z-Eicosatrienoylcarnitine [mitochondrion]
   Genes: SLC22A9 or SLC22A1 or SLC25A20 or SLC25A29 or SLC22A4

100. Carnitine O-Acetyltransferase, EC 2.3.1.7
   L-Carnitine + 11Z,14Z,17Z-Eicosatrienoyl Coenzyme A ⇌ CoA + 11Z,14Z,17Z-Eicosatrienoylcarnitine  (mitochondrion)
   Genes: CRAT or CPT2

101. HMR 2737
   L-Carnitine [mitochondrion] + 13Z,16Z,19Z-Docosatrienoylcarnitine [cytosol] ⇌ L-Carnitine [cytosol] + 13Z,16Z,19Z-Docosatrienoylcarnitine [mitochondrion]
   Genes: SLC22A9 or SLC22A1 or SLC25A20 or SLC25A29 or SLC22A4

102. Carnitine O-Acetyltransferase, EC 2.3.1.7
   L-Carnitine + 13Z,16Z,19Z-Docosatrienoyl Coenzyme A ⇌ CoA + 13Z,16Z,19Z-Docosatrienoylcarnitine  (mitochondrion)
   Genes: CRAT or CPT2

103. HMR 2740
   L-Carnitine [mitochondrion] + 10Z,13Z,16Z,19Z-Docosatetraenoylcarnitine [cytosol] ⇌ L-Carnitine [cytosol] + 10Z,13Z,16Z,19Z-Docosatetraenoylcarnitine [mitochondrion]
   Genes: SLC22A9 or SLC22A1 or SLC25A20 or SLC25A29 or SLC22A4

104. Carnitine O-Acetyltransferase, EC 2.3.1.7
   L-Carnitine + 10Z,13Z,16Z,19Z-Docosatetraenoyl Coenzyme A ⇌ CoA + 10Z,13Z,16Z,19Z-Docosatetraenoylcarnitine  (mitochondrion)
   Genes: CRAT or CPT2

105. HMR_2744
   L-Carnitine [cytosol] + Linoleyl Carnitine [mitochondrion] ⇌ L-Carnitine [mitochondrion] + Linoleyl Carnitine [cytosol]
   Genes: SLC22A9 or SLC22A1 or SLC25A20 or SLC25A29 or SLC22A4

106. HMR_2748
   L-Carnitine [cytosol] + Gamma-Linolenoylcarnitine [mitochondrion] ⇌ L-Carnitine [mitochondrion] + Gamma-Linolenoylcarnitine [cytosol]
   Genes: SLC22A9 or SLC22A1 or SLC25A20 or SLC25A29 or SLC22A4

107. HMR 2753
   L-Carnitine [cytosol] + 8Z,11Z,14Z-Eicosatrienoylcarnitine [mitochondrion] ⇌ L-Carnitine [mitochondrion] + 8Z,11Z,14Z-Eicosatrienoylcarnitine [cytosol]
   Genes: SLC22A9 or SLC22A1 or SLC25A20 or SLC25A29 or SLC22A4

108. HMR 2760
   L-Carnitine [cytosol] + Ocosatetraenoylcarnitine [mitochondrion] ⇌ Ocosatetraenoylcarnitine [cytosol] + L-Carnitine [mitochondrion]
   Genes: SLC22A9 or SLC22A1 or SLC25A20 or SLC25A29 or SLC22A4

109. HMR 2764
   L-Carnitine [mitochondrion] + 4Z,7Z,10Z,13Z,16Z-Docosapentaenoylcarnitine [cytosol] ⇌ L-Carnitine [cytosol] + 4Z,7Z,10Z,13Z,16Z-Docosapentaenoylcarnitine [mitochondrion]
   Genes: SLC22A9 or SLC22A1 or SLC25A20 or SLC25A29 or SLC22A4

110. HMR 2769
   L-Carnitine [cytosol] + 11Z,14Z-Eicosadienoylcarnitine [mitochondrion] ⇌ L-Carnitine [mitochondrion] + 11Z,14Z-Eicosadienoylcarnitine [cytosol]
   Genes: SLC22A9 or SLC22A1 or SLC25A20 or SLC25A29 or SLC22A4

111. Carnitine O-Acetyltransferase, EC 2.3.1.7
   L-Carnitine + (11Z,14Z)-Icosadienoyl Coenzyme A ⇌ CoA + 11Z,14Z-Eicosadienoylcarnitine  (mitochondrion)
   Genes: CRAT or CPT2

112. HMR 2772
   L-Carnitine [mitochondrion] + 13Z,16Z-Docosadienoylcarnitine [cytosol] ⇌ L-Carnitine [cytosol] + 13Z,16Z-Docosadienoylcarnitine [mitochondrion]
   Genes: SLC22A9 or SLC22A1 or SLC25A20 or SLC25A29 or SLC22A4

113. Carnitine O-Acetyltransferase, EC 2.3.1.7
   L-Carnitine + 13Z,16Z-Docosadienoyl Coenzyme A ⇌ H+ + CoA + 13Z,16Z-Docosadienoylcarnitine  (mitochondrion)
   Genes: CRAT or CPT2

114. HMR 2775
   L-Carnitine [mitochondrion] + 10Z,13Z,16Z-Docosatrienoylcarnitine [cytosol] ⇌ L-Carnitine [cytosol] + 10Z,13Z,16Z-Docosatrienoylcarnitine [mitochondrion]
   Genes: SLC22A9 or SLC22A1 or SLC25A20 or SLC25A29 or SLC22A4

115. Carnitine O-Acetyltransferase, EC 2.3.1.7
   L-Carnitine + 10Z,13Z,16Z-Docosatrienoyl Coenzyme A ⇌ CoA + 10Z,13Z,16Z-Docosatrienoylcarnitine  (mitochondrion)
   Genes: CRAT or CPT2

116. HMR 3520
   L-Carnitine [mitochondrion] + 4,8-Dimethylnonanoyl Carnitine [cytosol] ⇌ L-Carnitine [cytosol] + 4,8-Dimethylnonanoyl Carnitine [mitochondrion]

117. HMR 8418
   L-Carnitine [mitochondrion] + 2,6 Dimethylheptanoyl Carnitine [cytosol] ⇌ L-Carnitine [cytosol] + 2,6 Dimethylheptanoyl Carnitine [mitochondrion]

118. Acetate Mitochondrial Transport via Proton Symport
   H+ [cytosol] + Acetate [cytosol] ⇌ H+ [mitochondrion] + Acetate [mitochondrion]
   Evidence: PMID 10198029, 15755952

119. Adenosine Faciliated Transport in Mitochondria
   Adenosine [cytosol] ⇌ Adenosine [mitochondrion]
   Genes: SLC29A1
   Evidence: PMID 10722669, 12838422, 14607828

120. Aldosterone Intracellular Transport
   Aldosterone [cytosol] ⇌ Aldosterone [mitochondrion]
   Note: specific mechanism not known NJ

121. S-Adenosyl-L-Methionine Reversible Transport, Mitochondrial
   S-Adenosyl-L-Methionine [cytosol] + S-Adenosyl-L-Homocysteine [mitochondrion] ⇌ S-Adenosyl-L-Homocysteine [cytosol] + S-Adenosyl-L-Methionine [mitochondrion]
   Genes: SLC25A26 or SLC25A26 or SLC25A26
   Evidence: PMID 14674884
   Note: Added by RS/TV (6/17/05)

122. Diffusion of S-Adenosyl-L-Homocysteine
   S-Adenosyl-L-Homocysteine [mitochondrion] ⇌ S-Adenosyl-L-Homocysteine [cytosol]
   Evidence: PMID 8283303

123. Diffusion of S-Adenosyl-L-Methionine
   S-Adenosyl-L-Methionine [cytosol] ⇌ S-Adenosyl-L-Methionine [mitochondrion]

124. L-Asparagine Transport, Mitochondrial
   L-Asparagine [cytosol] → L-Asparagine [mitochondrion]

125. ADP/ATP Transporter, Mitochondrial, EC 3.6.3.14
   ADP [cytosol] + ATP [mitochondrion] → ATP [cytosol] + ADP [mitochondrion]
   Genes: SLC25A4 or SLC25A6 or SLC25A5
   Evidence: PMID 14598172

126. Beta-Alanine Reversible Mitochondrial Transport (Diffusion)
   Beta-Alanine [cytosol] ⇌ Beta-Alanine [mitochondrion]
   Evidence: PMID 15304357

127. (R)-3-Hydroxybutanoate Mitochondrial Transport via H+ Symport
   H+ [cytosol] + (R)-3-Hydroxybutyrate [cytosol] ⇌ H+ [mitochondrion] + (R)-3-Hydroxybutyrate [mitochondrion]
   Evidence: PMID 3427918

128. Biotin Reversible Transport via Proton Symport, Mitochondria
   H+ [cytosol] + Biotin [cytosol] ⇌ H+ [mitochondrion] + Biotin [mitochondrion]
   Genes: SLC16A1
   Evidence: PMID 12949353, 15121743, 16011464

129. Butyrate Mitochondrial Transport via Proton Symport, Reversible
   H+ [cytosol] + Butyrate [cytosol] ⇌ H+ [mitochondrion] + Butyrate [mitochondrion]
   Genes: SLC16A1

130. Cob(II)Alamine Transport, Mitochondrial
   Cob(Ii)Alamin [cytosol] → Cob(Ii)Alamin [mitochondrion]
   Genes: MMAA
   Evidence: PMID 12438653, 14633777, 6313022

131. Calcitroic Acid Transport from Mitochondria
   Calcitroic Acid (D3) [mitochondrion] → Calcitroic Acid (D3) [cytosol]

132. Intracellular Transport
   Cytidine-5'-Diphosphate-Diacylglycerol [cytosol] ⇌ Cytidine-5'-Diphosphate-Diacylglycerol [mitochondrion]
   Note: unknown mechanism, presumed diffusion NJ

133. Choline Transport via Diffusion (Cytosol to Mitochondria)
   Choline [cytosol] ⇌ Choline [mitochondrion]
   Evidence: PMID 10984

134. Cholesterol Intracellular Transport
   Cholesterol [lysosome] ⇌ Cholesterol [mitochondrion]
   Genes: STARD3
   Evidence: PMID 12070139, 12370263, 12770731
   Note: specific mechanism not known, proton dependence for trans-mit transport has been suggested, however directionality and stoichiometry has not yet been elucidated. see PMID: 12770731 and others NJ. NS: transport from lysozyme to mitochondria?

135. Cholesterol Intracellular Transport
   Cholesterol [endoplasmic reticulum] ⇌ Cholesterol [mitochondrion]
   Evidence: PMID 12370263, 12770731
   Note: specific mechanism not known, proton dependence for trans-mit transport has been suggested, however directionality and stoichiometry has not yet been elucidated. see PMID: 12770731 and others NJ

136. Cholesterol Intracellular Transport
   Cholesterol [cytosol] ⇌ Cholesterol [mitochondrion]
   Evidence: PMID 12370263, 12770731
   Note: specific mechanism not known, proton dependence for trans-mit transport has been suggested, however directionality and stoichiometry has not yet been elucidated. see PMID: 12770731 and others NJ

137. CO2 Transport (Diffusion), Mitochondrial
   CO2 [cytosol] ⇌ CO2 [mitochondrion]
   Evidence: PMID 3081508

138. Transport of Coenzyme A
   CoA [cytosol] ⇌ CoA [mitochondrion]
   Genes: SLC25A16
   Evidence: PMID 14598172
   Note: TV May not a "real" transporter, use in heart mitochondria model only

139. Cortisol Intracellular Transport
   Cortisol [cytosol] ⇌ Cortisol [mitochondrion]
   Note: unknown mechanism NJ

140. Corticosterone Intracellular Transport
   Corticosterone [cytosol] ⇌ Corticosterone [mitochondrion]
   Note: unknown mechanism NJ

141. Transport of Cyanide via Diffusion, Mitochondrial
   Hydrogen Cyanide [cytosol] ⇌ Hydrogen Cyanide [mitochondrion]
   Note: assumed to be readily diffusible  MM

142. Cytidine Faciliated Transport in Mitochondria
   Cytidine [cytosol] ⇌ Cytidine [mitochondrion]
   Genes: SLC29A1
   Evidence: PMID 10722669, 12838422, 14607828

143. Lipid, Flip-Flop Intracellular Transport
   All Trans Decaprenyl Diphosphate [cytosol] ⇌ All Trans Decaprenyl Diphosphate [mitochondrion]
   Evidence: PMID 12840657
   Note: ubiquinone precursor, transport by "diffusion" -> actually beleived to be flip-flop mechanism (PMID: 12840657). NJ

144. Deoyguanosine Transport in Mitochondria
   Deoxyguanosine [cytosol] ⇌ Deoxyguanosine [mitochondrion]
   Evidence: PMID 3696164

145. Dihydrofolate Reversible Mitochondrial Transport
   7,8-Dihydrofolate [cytosol] ⇌ 7,8-Dihydrofolate [mitochondrion]
   Evidence: PMID 11375437

146. D-Lactate Transport, Mitochondrial
   H+ [cytosol] + (R)-Lactate [cytosol] ⇌ H+ [mitochondrion] + (R)-Lactate [mitochondrion]
   Genes: SLC16A1

147. Transport of Dimethylglycine via Diffusion, Mitochondrial
   N,N-Dimethylglycine [cytosol] ⇌ N,N-Dimethylglycine [mitochondrion]

148. Transport of dATP via ADP Antiport
   ADP [mitochondrion] + Deoxyadenosine Triphosphate [cytosol] → ADP [cytosol] + Deoxyadenosine Triphosphate [mitochondrion]
   Genes: SLC25A19
   Evidence: PMID 11226231

149. Transport of dATP via ATP Antiport
   ATP [mitochondrion] + Deoxyadenosine Triphosphate [cytosol] → ATP [cytosol] + Deoxyadenosine Triphosphate [mitochondrion]
   Genes: SLC25A19
   Evidence: PMID 11226231

150. Transport of dUTP via ADP Antiport
   ADP [mitochondrion] + Deoxyuridine-5'-Triphosphate [cytosol] → ADP [cytosol] + Deoxyuridine-5'-Triphosphate [mitochondrion]
   Genes: SLC25A19
   Evidence: PMID 11226231

151. Transport of dUTP via ATP Antiport
   ATP [mitochondrion] + Deoxyuridine-5'-Triphosphate [cytosol] → ATP [cytosol] + Deoxyuridine-5'-Triphosphate [mitochondrion]
   Genes: SLC25A19
   Evidence: PMID 11226231

152. Transport of dTTP via ATP Antiport
   ATP [mitochondrion] + Deoxythymidine-5'-Triphosphate [cytosol] → ATP [cytosol] + Deoxythymidine-5'-Triphosphate [mitochondrion]
   Genes: SLC25A19
   Evidence: PMID 11226231

153. Transport of dTTP via ADP Antiport
   ADP [mitochondrion] + Deoxythymidine-5'-Triphosphate [cytosol] → ADP [cytosol] + Deoxythymidine-5'-Triphosphate [mitochondrion]
   Genes: SLC25A19
   Evidence: PMID 11226231

154. Transport of dCTP via ADP Antiport
   ADP [mitochondrion] + Deoxycytidine-5'-Triphosphate [cytosol] → ADP [cytosol] + Deoxycytidine-5'-Triphosphate [mitochondrion]
   Genes: SLC25A19
   Evidence: PMID 11226231

155. Transport of dCTP via ATP Antiport
   ATP [mitochondrion] + Deoxycytidine-5'-Triphosphate [cytosol] → ATP [cytosol] + Deoxycytidine-5'-Triphosphate [mitochondrion]
   Genes: SLC25A19
   Evidence: PMID 11226231

156. Transport of dGTP via ATP Antiport
   ATP [mitochondrion] + Deoxyguanosine-5'-Triphosphate [cytosol] → ATP [cytosol] + Deoxyguanosine-5'-Triphosphate [mitochondrion]
   Genes: SLC25A19
   Evidence: PMID 11226231

157. Transport of dGTP via ADP Antiport
   ADP [mitochondrion] + Deoxyguanosine-5'-Triphosphate [cytosol] → ADP [cytosol] + Deoxyguanosine-5'-Triphosphate [mitochondrion]
   Genes: SLC25A19
   Evidence: PMID 11226231

158. Formaldehyde Transport via Diffusion, Mitochondrial
   Formaldehyde [mitochondrion] ⇌ Formaldehyde [cytosol]

159. Transport of Iron (Fe2+), Mitochondrial
   H+ [cytosol] + Iron (Fe2+) [cytosol] → H+ [mitochondrion] + Iron (Fe2+) [mitochondrion]
   Evidence: PMID 10383398, 12755454
   Note: TDV Lange H, 1999.

160. Transport of Formate, Mitochondrial
   Formate [mitochondrion] ⇌ Formate [cytosol]

161. Fumarate:Sulfite Antiport, Mitochondrial
   Sulfite [mitochondrion] + Fumarate [cytosol] ⇌ Sulfite [cytosol] + Fumarate [mitochondrion]
   Genes: SLC25A10
   Evidence: PMID 14598172, 4441366

162. Fumarate:Sulfate Antiport, Mitochondrial
   Fumarate [cytosol] + Sulfate [mitochondrion] ⇌ Fumarate [mitochondrion] + Sulfate [cytosol]
   Genes: SLC25A10
   Evidence: PMID 14598172, 4441366

163. Fumarate Transport, Mitochondrial
   Orthophosphate [mitochondrion] + Fumarate [cytosol] ⇌ Orthophosphate [cytosol] + Fumarate [mitochondrion]
   Genes: SLC25A10
   Evidence: PMID 14598172, 3587497

164. Fumarate:Thiosulfate Antiport, Mitochondrial
   Fumarate [cytosol] + Thiosulfate [mitochondrion] ⇌ Fumarate [mitochondrion] + Thiosulfate [cytosol]
   Genes: SLC25A10
   Evidence: PMID 14598172, 4441366

165. Mitochondrial Carrier (Mc) Tcdb:2.A.29.2.2
   Fumarate [cytosol] + Succinate [mitochondrion] ⇌ Succinate [cytosol] + Fumarate [mitochondrion]
   Genes: SLC25A10
   Evidence: PMID 10585886, 14598172, 17173541, 18406340, 4424886, 4441366, 5099217, 8329439

166. Mitochondrial Carrier (Mc) Tcdb:2.A.29.2.2
   Fumarate [cytosol] + (S)-Malate [mitochondrion] ⇌ (S)-Malate [cytosol] + Fumarate [mitochondrion]
   Genes: SLC25A10
   Evidence: PMID 10585886, 14598172, 17173541, 18406340, 4424886, 4441366, 5099217, 8329439

167. Alpha-Ketoglutarate/Malate Transporter
   2-Oxoglutarate [mitochondrion] + (S)-Malate [cytosol] ⇌ 2-Oxoglutarate [cytosol] + (S)-Malate [mitochondrion]
   Genes: SLC25A11 or SLC25A10
   Evidence: PMID 14598172

168. Mitochondrial Carrier (Mc) Tcdb:2.A.29.2.2
   2-Oxoglutarate [cytosol] + Succinate [mitochondrion] ⇌ 2-Oxoglutarate [mitochondrion] + Succinate [cytosol]
   Genes: SLC25A10
   Evidence: PMID 10585886, 14598172, 17173541, 18406340, 4424886, 4441366, 5099217, 8329439

169. Mitochondrial Carrier (Mc) Tcdb:2.A.29.7.2
   2-Oxoglutarate [cytosol] + Citrate [mitochondrion] ⇌ 2-Oxoglutarate [mitochondrion] + Citrate [cytosol]
   Genes: SLC25A1
   Evidence: PMID 14598172, 16919238, 17173541, 18406340, 8132483

170. Mitochondrial Carrier (Mc) Tcdb:2.A.29.7.2
   2-Oxoglutarate [cytosol] + Cis-Aconitate [mitochondrion] ⇌ 2-Oxoglutarate [mitochondrion] + Cis-Aconitate [cytosol]
   Genes: SLC25A1
   Evidence: PMID 14598172, 16919238, 17173541, 18406340, 8132483

171. Mitochondrial Carrier (Mc) Tcdb:2.A.29.7.2
   Citrate [mitochondrion] + Cis-Aconitate [cytosol] ⇌ Citrate [cytosol] + Cis-Aconitate [mitochondrion]
   Genes: SLC25A1
   Evidence: PMID 14598172

172. Mitochondrial Carrier (Mc) Tcdb:2.A.29.7.2
   Isocitric Acid [mitochondrion] + Cis-Aconitate [cytosol] ⇌ Isocitric Acid [cytosol] + Cis-Aconitate [mitochondrion]
   Genes: SLC25A1
   Evidence: PMID 14598172

173. Mitochondrial Carrier (Mc) Tcdb:2.A.29.7.2
   Succinate [cytosol] + Cis-Aconitate [mitochondrion] ⇌ Succinate [mitochondrion] + Cis-Aconitate [cytosol]
   Genes: SLC25A1
   Evidence: PMID 14598172, 16919238, 17173541, 18406340, 8132483

174. Mitochondrial Carrier (Mc) Tcdb:2.A.29.7.2
   (S)-Malate [cytosol] + Cis-Aconitate [mitochondrion] ⇌ (S)-Malate [mitochondrion] + Cis-Aconitate [cytosol]
   Genes: SLC25A1
   Evidence: PMID 14598172, 16919238, 17173541, 18406340, 8132483

175. Mitochondrial Carrier (Mc) Tcdb:2.A.29.7.2
   Oxalate [cytosol] + Cis-Aconitate [mitochondrion] ⇌ Cis-Aconitate [cytosol] + Oxalate [mitochondrion]
   Genes: SLC25A1
   Evidence: PMID 14598172, 16919238, 17173541, 18406340, 8132483

176. Mitochondrial Carrier (Mc) Tcdb:2.A.29.7.2
   H+ [cytosol] + 2-Oxoglutarate [mitochondrion] + Cis-Aconitate [cytosol] → H+ [mitochondrion] + 2-Oxoglutarate [cytosol] + Cis-Aconitate [mitochondrion]
   Genes: SLC25A1
   Evidence: PMID 14598172

177. Mitochondrial Carrier (Mc) Tcdb:2.A.29.7.2
   Phosphoenolpyruvate [cytosol] + Cis-Aconitate [mitochondrion] → Phosphoenolpyruvate [mitochondrion] + Cis-Aconitate [cytosol]
   Genes: SLC25A1
   Evidence: PMID 14598172